Impaired pentose phosphate pathway in the development of 3D MCF-7 cells mediated intracellular redox disturbance and multi-cellular resistance without drug induction
Impaired pentose phosphate pathway in the development of 3D MCF-7 cells mediated intracellular redox disturbance and multi-cellular resistance without drug induction. Wenjie Wang, et al. Redox Biol. 2018 May;15:253-265. PMC5752090, F7

A summary of our present research about the metabolomic alteration (PPP) in the formation of 3D MCF-7 cells along with culture time (red and blue series denote an increase and decrease of intracellular metabolites, respectively) and further correlated with our previous findings, both of which revealed that impaired PPP communicating with cell signalling pathways through disturbed intracellular redox status contributed to MCR in 3D MCF-7 cells.
